A pathway in Saccharomyces cerevisiae.

Steps of the pathway (the order is not curated; it follows the arrows of the diagram):
1. glucose-6-phosphate -> glucose-1-phosphate (catalysed by (PGM2, PGM1))
2. glucose-1-phosphate + ATP -> ADP-D-glucose + pyrophosphate
3. glucose-1-phosphate + GTP -> GDP-D-glucose + pyrophosphate
4. glucose-1-phosphate + UTP -> UDP-D-glucose + pyrophosphate (catalysed by UGP1:YHL012W complex)
5. ADP-D-glucose + 1,4-alpha-D-Glucan -> 1,4-alpha-D-glucan (n+1) + ADP
6. 1,4-alpha-D-glucan (n+1) -> 6-alpha-D-(1,4-alpha-D-glucano)-glucan (catalysed by GLC3)
7. GDP-D-glucose + (1,4-beta-D-glucosyl)n -> (1,4-beta-D-Glucosyl)n + GDP
8. UDP-D-glucose + (NAD, H₂O) -> UDP-D-glucuronate + NADH
9. 1,4-alpha-D-Glucan + H₂O => maltose

Gene products (5): PGM2, GLC3, UGP1, YHL012W, PGM1

Small molecules: 6-alpha-D-(1,4-alpha-D-glucano)-glucan, UDP-D-glucose, 1,4-alpha-D-glucan (n+1), 1,4-alpha-D-Glucan, UDP-D-glucuronate, GDP-D-glucose, (1,4-beta-D-Glucosyl)n, ADP-D-glucose, (1,4-beta-D-glucosyl)n, glucose-6-phosphate, NADH, GDP, pyrophosphate, maltose, ATP, GTP, ADP, glucose-1-phosphate, UTP, NAD, H₂O

Pathway name: Starch and cellulose biosynthesis
Organism: Saccharomyces cerevisiae. WikiPathways WP257.
Classified as: starch and cellulose biosynthetic pathway

In addition to being a common source of energy among most organisms, glucose is also a precursor to starch and cellulose biosynthesis. The production of ADP-, GDP-, and UDP-D-glucose stems from glucose-1-phosphate, which is converted from the common glucose derivative, glucose-6-phosphate.

References:
- Daran JM et al. (1995) Genetic and biochemical characterization of the UGP1 gene encoding the UDP-glucose pyrophosphorylase from Saccharomyces cerevisiae. Eur J Biochem.